hsa-miR-505-5p
Homo sapiens, miRTarBase

Content: experimentally tested microRNA to target interactions; genes are those of the organism named

Repressed targets with strong evidence (1):
- MYD88 (MYD88 innate immune signal transduction adaptor): Luciferase reporter assay, Western blotting, qRT-PCR (site UGGCUCC); PMID 35959879

Weak evidence from CLASH, PMID 23622248 (46):
BAZ1B KDM4B CERS1 TXNDC5 C5orf22 LZTR1 NONO SACK1G CSPP1 EIF4E HNRNPC SRRM2 ENC1 TRIM28 RPLP2 PPP1R8 CDKN1A FKBP1A CHMP7 SIAH1 RPL10 WIPI2 DDX3X NDUFB8 RPL11
NUCKS1 TP53RK DDX24 LONP2 PRKCI MAP7D2 SATB2 MARS1 RUNX2 RMDN3 PRR14L LASP1 CAD ATN1 KXD1 MIS18A TUBA1B SET BRD2 PPP2R1A GATAD2B

Weak evidence from HITS-CLIP, PMID 19536157 (7):
TBC1D16, TRIM67, SNX20, RPP14, UNC13A, HIVEP3, FOXE1

Weak evidence from HITS-CLIP, PMID 23313552 (8):
- GTF2IRD2 (GTF2I repeat domain containing 2)
- ATXN7L3B (ataxin 7 like 3B)
- NT5DC3 (5'-nucleotidase domain containing 3)
- MLLT1 (MLLT1 super elongation complex subunit)
- GTF2IRD2B (GTF2I repeat domain containing 2B)
- ZFP91 (ZFP91 zinc finger protein, atypical E3 ubiquitin ligase)
- CERK (ceramide kinase)
- NUP35 (nucleoporin 35)

Weak evidence from HITS-CLIP, PMID 23706177 (1):
QPCTL

Weak evidence from HITS-CLIP, PMID 23824327 (7):
- ABCC12 (ATP binding cassette subfamily C member 12)
- ARSB (arylsulfatase B)
- CBX8 (chromobox 8)
- DNTTIP2 (deoxynucleotidyltransferase terminal interacting protein 2)
- EXTL3 (exostosin like glycosyltransferase 3)
- PEAR1 (platelet endothelial aggregation receptor 1)
- SEC14L4 (SEC14 like lipid binding 4)

Weak evidence from HITS-CLIP, PMID 27418678 (1):
- WASF2 (WASP family member 2)

Weak evidence from HITS-CLIP, PMID 28735896 (3):
TP53, GPER1, NCK2

Weak evidence from Immunohistochemistry, Microarray, qRT-PCR, PMID 23787480 (1):
- ATF3 (activating transcription factor 3)

Weak evidence from PAR-CLIP, PMID 20371350 (2):
VPS37D, AGO2

Weak evidence from PAR-CLIP, PMID 21572407 (3):
- SLC7A11 (solute carrier family 7 member 11)
- UTP6 (UTP6 small subunit processome component)
- ZNF224 (zinc finger protein 224)

Weak evidence from PAR-CLIP, PMID 22012620 (2):
ANXA11, RBM4B

Weak evidence from PAR-CLIP, PMID 22100165 (1):
OCRL

Weak evidence from PAR-CLIP, PMID 22291592 (4):
- HEMK1 (HemK methyltransferase 1, mitochondrial release factors N(5)-glutamine)
- POU6F2 (POU class 6 homeobox 2)
- SPRY1 (sprouty RTK signaling antagonist 1)
- ZNF280D (zinc finger protein 280D)

Weak evidence from PAR-CLIP, PMID 23446348 (8):
- RUNX1T1 (RUNX1 partner transcriptional co-repressor 1)
- HOXB6 (homeobox B6)
- GDI1 (GDP dissociation inhibitor 1)
- CLMB (calcimembrin)
- CHST6 (carbohydrate sulfotransferase 6)
- POLR2F (RNA polymerase II, I and III subunit F)
- TBC1D13 (TBC1 domain family member 13)
- LDHA (lactate dehydrogenase A)

Weak evidence from PAR-CLIP, PMID 23592263 (16):
SPOUT1, CAMK2A, APC2, RPL22, GPX1, BEND4, TIPE3, TBL1XR1, COX15, EMC7, ZNF12, HES7, KIFC2, PLD5, CIAPIN1, NRXN3

Weak evidence from PAR-CLIP, PMID 23708386 (2):
CTRC, IL5RA

Weak evidence from PAR-CLIP, PMID 26701625 (16):
- PLK1 (polo like kinase 1)
- PLD3 (phospholipase D family member 3)
- MAFK (MAF bZIP transcription factor K)
- ISY1-RAB43 (ISY1-RAB43 readthrough)
- ALDOA (aldolase, fructose-bisphosphate A)
- HDAC7 (histone deacetylase 7)
- PTPA (protein phosphatase 2 phosphatase activator)
- KDM6B (lysine demethylase 6B)
- XPC (XPC complex subunit, DNA damage recognition and repair factor)
- DDA1 (DET1 and DDB1 associated 1)
- BTG2 (BTG anti-proliferation factor 2)
- CCAR2 (cell cycle and apoptosis regulator 2)
- SCAMP4 (secretory carrier membrane protein 4)
- IFNLR1 (interferon lambda receptor 1)
- HSP90AB1 (heat shock protein 90 alpha family class B member 1)
- LTBP4 (latent transforming growth factor beta binding protein 4)

Weak evidence from PAR-CLIP, PMID 27292025 (6):
HMGN2, KCTD21, LRRC32, NSG2, TMEM184B, TMEM9
